Candidate Homo sapiens genes, from OCR of the figure and alias matching: SOX9, SOX3, CBX2, FZD1, TSPYL4, WNT4, TEX10, SF1, SRY, FOXL2, INSL3, FGF2, PBX1, EXO1, TBX2, MTM1, ATRX, TSNAX

Caption: The developmental stages plotted in relation to time, are indicated as bipotential when both sexes are indistinguishable from one another (except for their karyotype), sex determination as the decision determined by several factors to develop into a male or a female gonad, and sex differentiation, the step determining the actual sexually dimorphic phenotype. In blue, the male and in pink the female factors. The framed factors were found to be related to human disease. Solid lines between CBX2 and its targets indicate a direct interaction (binding of CBX2 on target's DNA sequences). Green arrows indicate stimulatory effects of CBX2 on the indicated target; the red “t” indicates inhibitory effects. Broken lines indicate a functional but not physical interaction (changes in expression without direct binding). A black solid line indicates direct binding of CBX2 on the target without any effect on expression. Because all these effects were abolished when the mutated CBX2 was tested, the hypothesized role of CBX2 as both a stimulator of male and inhibitor of female pathway might help to explain the apparent presence of ovarian tissue in the gonads of our CBX2 46, XY patient ().
Paper: Genome-Wide Identification of CBX2 Targets: Insights in the Human Sex Development Network. Wassim Eid, et al. Mol Endocrinol. 2015 Feb;29(2):247-257. PMC5414760, Figure 6
Pathway figure: Potential role of CBX2 in the regulation of sex development
